Thioredoxin-2 (trxC, b2582, UniProt P0AGG4); also called Trx-2, Protein-disulfide reductase

Organism: Escherichia coli K-12 MG1655
EC: 1.8.1.8
Location: Cytoplasm
General function: Involved in electron carrier activity
Specific function: Efficient electron donor for the essential enzyme ribonucleotide reductase. Is also able to reduce the interchain disulfide bridges of insulin

Reactions
Protein dithiol + NAD + NADP <=> Protein disulfide + NADH + NADPH + Hydrogen ion
ADP + Reduced Thioredoxin => dADP + Water + Oxidized Thioredoxin
Guanosine diphosphate + Reduced Thioredoxin => dGDP + Water + Oxidized Thioredoxin
CDP + Reduced Thioredoxin => dCDP + Water + Oxidized Thioredoxin
Reduced Thioredoxin + Uridine 5'-diphosphate => dUDP + Water + Oxidized Thioredoxin
Methionine sulfoxide + Reduced Thioredoxin => Water + L-Methionine + Oxidized Thioredoxin
Hydrogen peroxide + Reduced Thioredoxin => 2 Water + Oxidized Thioredoxin
Phosphoadenosine phosphosulfate + Reduced Thioredoxin => 2 Hydrogen ion + Adenosine 3',5'-diphosphate + Sulfite + Oxidized Thioredoxin
Hydrogen ion + NADPH + Oxidized Thioredoxin => NADP + Reduced Thioredoxin
fused thiol:disulfide interchange protein (oxidized) + Reduced Thioredoxin => fused thiol:disulfide interchange protein (reduced) + Oxidized Thioredoxin
Protein dithiol + NAD(P)(+) => protein disulfide + NAD(P)H

Metabolites
Adenosine 3',5'-diphosphate; ADP; CDP; dADP; dCDP; dGDP; dUDP; Guanosine diphosphate; Hydrogen ion; Hydrogen peroxide; L-Methionine; Methionine sulfoxide; NADP; NADPH; Phosphoadenosine phosphosulfate; Sulfite; Uridine 5'-diphosphate; Water

Gene Ontology
Function: catalytic activity; disulfide oxidoreductase activity; electron carrier activity; oxidoreductase activity; oxidoreductase activity, acting on a sulfur group of donors; protein disulfide oxidoreductase activity
Process: cell redox homeostasis; cellular homeostasis; cellular process; glycerol ether metabolic process; metabolic process; organic ether metabolic process; small molecule metabolic process

References
PMID 9278503, PMID 16738553, PMID 9388228, PMID 9205837